# The Dense Granule Protein 6 (GRA6) Family (TC 9.B.11)

Transporter Classification Database family. Class 9: Incompletely Characterized Transport Systems; subclass 9.B: Putative transport proteins. 2 transport systems.

9.B.11.1.1  Dense granule protein 6, GRA6 (TG24; protein P33; antigen P32) of 320 aas and 2 TMSs (Gendrin et al. 2010).
Example: GRA6 of Toxoplasma gondii [Alveolata]
Protein: GRA6 (Q27003) - Dense granule protein 6 - Toxoplasma gondii - 2 TMS - Secreted

9.B.11.1.2  Uncharacterized protein of 193 aas and 2 TMSs
Example: Uncharacterized protein of Neospora caninum [Alveolata]
Protein: F0VLB1 - Putative uncharacterized protein NCLIV_052880 - Neospora caninum (strain Liverpool) - 2 TMS